Pathway figure: New Cardiomyokine Reduces Myocardial Ischemia/Reperfusion Injury by PI3K‐AKT Pathway Via a Putative KDEL‐Receptor Binding
Paper: New Cardiomyokine Reduces Myocardial Ischemia/Reperfusion Injury by PI3K‐AKT Pathway Via a Putative KDEL‐Receptor Binding. Leonardo Maciel, et al. J Am Heart Assoc. 2021 Jan 5;10(1):e019685. PMC7955482, F9

Caption: (1) TG or I/R induce cellular injuries causing (2) an increase in cytosolic calcium and UPR activation, upregulation of GRP78, CDNF, and CHOP, as well as mitochondria impairment (decrease in [O2] and [ATP] and an increase in [ROS]). (3) CDNF is an ER/SR‐resident protein remaining bound to KDEL‐R through its degenerated KTEL sequence located at the C‐terminal end. Under stress, KDEL‐R and CDNF dissociate and migrate from the ER/SR to the cell membrane and extracellular milieu, respectively, (4) allowing the binding of CDNF to the KDEL‐R at the cell surface with the subsequent (5) activation of PI3K/AKT signaling pathway either directly or indirectly conferring (6) mitochondrial maintenance and cell survival (cardioprotection). CDNF indicates cerebral dopamine neurotrophic factor; CHOP, CCAAT/‐enhancer‐binding protein homologous protein; ER/SR, endoplasmic reticulum/sarcoplasmic reticulum; I/R, ischemia/reperfusion; ROS, reactive oxygen species; RYR, ryanodine receptor; SERCA, sarco/endoplasmic reticulum Ca2+‐ATPase; TG, thapsigargin; and UPR, unfolding protein response.
